A drug

Properties
- Formula: C128H194N40O28S2
- Exact mass: 2803.4428
- Mol weight: 2805.30

Efficacy
- Analgesic, Anti-inflammatory, Bradykinin receptor antagonist

Targets
- BDKRB2

Pathways of the targets
- Neuroactive ligand-receptor interaction (hsa04080)
- Complement and coagulation cascades (hsa04610)
- Inflammatory mediator regulation of TRP channels (hsa04750)

This drug is Deltibant (USAN/INN).
KEGG drug D03677

Classification
- Target-based classification of drugs > G Protein-coupled receptors > Rhodopsin family > Bradykinin > BDKRB2

Cross-references
- CAS: 140661-97-8
- PubChem: 17397773
